MNXR142990: Gly Met exchange

Reaction: Gly Met [side 1] = Gly Met [side 2]
Mass and charge balanced. Transport between compartments.
Compounds:
- Gly Met (MNXM1370110; biggM:gly_met__L)

The same reaction in each source database:
- BiGG EX_gly_met__L_e (Gly Met exchange): Gly Met C7H14N2O3S [model boundary] = Gly Met C7H14N2O3S [extracellular]
